BioModels BIOMD0000000113: Dupont1992_Ca_dpt_protein_phospho

Organism: cellular organisms
Publication: PMID 1316185
Annotated as: GO:0019722, GO:0048016

Model reproduces Fig 4 of the paper. For fraction of phosphorylated protein, W_star, the model reproduces panel b in the same figure. Model successfully tested on MathSBML and Jarnac.





Publication: Protein phosphorylation driven by intracellular calcium oscillations: a kinetic analysis. | G Dupont, A Goldbeter | Biophysical chemistry , 4/ 1992 , Volume 42 , Issue 3 , pages: 257-270 , PubMed ID: 1316185

Compartments: cytosol (size 1) GO:0005829; store (size 1) GO:0005783

Species
- Z [cytosol]: initial 0.15; CHEBI:29108; KEGG C00076
- Y [store]: initial 1.6; CHEBI:29108; KEGG C00076
- Total Protein: symbol Wt; in cytosol; initial 1
- Phosphorylated protein: symbol W_star; in cytosol; initial 0

Reactions
1. Calcium influx: (nothing) => Z [cytosol]
   rate = cytosol * v0
   GO:0006816
2. InsP3 dependent Ca influx: (nothing) => Z [cytosol]
   rate = cytosol * v1_beta
   GO:0005220
3. ATP driven pumping of Ca into store: Z [cytosol] => Y [store]
   rate = cytosol * Vm2 * Z^n / (Kp^n + Z^n)
   GO:0032470
4. ATP driven pumping into cytosol: Y [store] => Z [cytosol]
   rate = store * Vm3 * Y^m * Z^p / ((Kr^m + Y^m) * (K_A^p + Z^p))
   GO:0048763, GO:0007204
5. Calcium leak: Y [store] => Z [cytosol]
   rate = store * kf * Y
   GO:0006816
6. Ca efflux: Z [cytosol] => (nothing)
   rate = cytosol * k * Z
   GO:0006816
7. Protein Phosphorylation: (nothing) => Phosphorylated protein
   modifier: Total Protein
   rate = cytosol * vp / Wt * (vk / vp * (1 - W_star) / (K1 + 1 - W_star) - W_star / (K2 + W_star))
   GO:0042327

Rules and equations
- vk = vMK * Z^q / (Ka^q + Z^q)

Parameters
v0 = 1; Vm2 = 65; n = 2; Kp = 1; Vm3 = 500; m = 2; Kr = 2; K_A = 0.9; kf = 1; k = 10; p = 4; vMK = 20
vp = 2.5; Ka = 2.5; q = 1; K1 = 0.01; K2 = 0.01; v1_beta = 2.7